SEC22B: innate immunity interactions
Curated in InnateDB. Organism: Homo sapiens.

ADRB2 interacts with SEC22B (physical association). coimmunoprecipitation, epithelial cell, embryonic kidney cell line, PMID 23798571; affinity chromatography technology, PMID 23798571
RNF2 interacts with SEC22B (physical association). coimmunoprecipitation, epithelial cell, prostate gland, PMID 24457600; affinity chromatography technology, PMID 24457600